Protein: TSC1 (TSC complex subunit 1)
Species: Homo sapiens
Database: PhosphoSitePlus regulatory sites
Protein type: Motility/polarity/chemotaxis; Tumor suppressor
UniProt: Q92574

Modified sites with a known effect (6):
- T310 phosphorylation: SYGCATStPYSTSRL | domain Hamartin | function: molecular association, regulation | protein binding: PLK1 (induced) | PMID 16339216
- T417 phosphorylation: SLPQATVtPPRKEER | domain Hamartin | function: molecular association, regulation; intracellular localization | process: apoptosis, altered | protein binding: TSC2 (induced); HSP70 (induced) | PMID 20006582
- S468 phosphorylation: GFLGDLAsEEDSIEK | domain Hamartin | function: intracellular localization | process: cell cycle regulation; cell growth, altered | note: decreased  lysosomal  localization  of  the  TSC complex | PMID 29559472
- S487 phosphorylation: AAISRELsEITTAEA | domain Hamartin | function: protein degradation; molecular association, regulation; ubiquitination; phosphorylation | process: carcinogenesis, induced; cell growth, induced; signaling pathway regulation | protein binding: TSC2 (disrupted) | note: induces S6K1 phosphorylation, activates mTOR pathway | PMID 17693255
- S511 phosphorylation: DSPFYRDsLPGSQRK | domain Hamartin | function: protein degradation; molecular association, regulation; ubiquitination; phosphorylation | process: carcinogenesis, induced; cell growth, induced; signaling pathway regulation | protein binding: TSC2 (disrupted) | note: induces S6K1 phosphorylation, activates mTOR pathway | PMID 17693255
- S579 phosphorylation: CQTSLETsIFTPSPC | domain Hamartin | function: intracellular localization | process: cell cycle regulation; cell growth, altered | note: decreased  lysosomal  localization  of  the  TSC complex | PMID 29559472
